A KEGG ortholog group

Pathways
  Autophagy - other (map04136)
  Autophagy - yeast (map04138)
  Autophagy - animal (map04140)
  Alzheimer disease (map05010)
  Amyotrophic lateral sclerosis (map05014)
  Huntington disease (map05016)
  Spinocerebellar ataxia (map05017)
  Pathways of neurodegeneration - multiple diseases (map05022)
  Shigellosis (map05131)

Diseases
  Intellectual developmental disorder with short stature (H02346)

Functional classification
  KEGG Orthology (KO) > Brite Hierarchies > Protein families: genetic information processing > Membrane trafficking
  KEGG Orthology (KO) > Brite Hierarchies > Protein families: genetic information processing > Mitochondrial biogenesis
  Membrane trafficking > Autophagy > Autophagosome formation proteins > Atg18-Atg2 complex
  Mitochondrial biogenesis > Mitochondrial quality control factors > Mitophagy factors > Autophagy-related proteins

This ortholog is autophagy-related protein 18.
KEGG ortholog K17908
Symbol: WIPI1_2, ATG18

Genes in model organisms
  Homo sapiens (human): WIPI2, WIPI1
  Mus musculus (house mouse): Wipi1, Wipi2
  Drosophila melanogaster (fruit fly): Atg18a, Atg18b
  Caenorhabditis elegans (nematode): atg-18
  Saccharomyces cerevisiae (budding yeast): ATG18, ATG21
  Arabidopsis thaliana (thale cress): ATG18B
  Rattus norvegicus (rat): Wipi2, Wipi1
  Danio rerio (zebrafish): LOC100332293, wipi1, wipi2
  Schizosaccharomyces pombe (fission yeast): atg1801
  Oryza sativa japonica (Japanese rice): 4330978

Cross-references
  COG: COG2319
  TC: 9.A.15.1

References
  Krick R et al. The relevance of the phosphatidylinositolphosphat-binding motif FRRGT of Atg18 and Atg21 for the Cvt pathway and autophagy. FEBS Lett 580:4632-8 (2006) doi:10.1016/j.febslet.2006.07.041
  Proikas-Cezanne T et al. WIPI-1alpha (WIPI49), a member of the novel 7-bladed WIPI protein family, is aberrantly expressed in human cancer and is linked to starvation-induced autophagy. Oncogene 23:9314-25 (2004) doi:10.1038/sj.onc.1208331
